MNXR142982: 5-L-Glutamyl-L-alanine exchange

Reaction: gamma-Glu-Ala [side 1] = gamma-Glu-Ala [side 2]
Mass and charge balanced. Transport between compartments.

The same reaction in each source database:
- BiGG EX_gluala_e (5-L-Glutamyl-L-alanine exchange): 5 L Glutamyl L alanine C8H13N2O5 [model boundary] = 5 L Glutamyl L alanine C8H13N2O5 [extracellular]
